TIAM1-GRIN1 complex

Organism: Homo sapiens

Subunits:
Glutamate [NMDA] receptor subunit zeta-1 (GRIN1, UniProt Q05586). NMDA receptor subtype of glutamate-gated ion channels with high calcium permeability and voltage-dependent sensitivity to magnesium. Mediated by glycine. This protein plays a key role in synaptic plasticity, synaptogenesis, excitotoxicity, memory acquisition and learning. It mediates neuronal functions in glutamate neurotransmission. Is involved in the cell surface targeting of NMDA receptors
T-lymphoma invasion and metastasis-inducing protein 1 (TIAM1, UniProt Q13009). Modulates the activity of RHO-like proteins and connects extracellular signals to cytoskeletal activities. Acts as a GDP- dissociation stimulator protein that stimulates the GDP-GTP exchange activity of RHO-like GTPases and activates them. Activates RAC1, CDC42, and to a lesser extent RHOA